# NrdR - Sphingomonadales

Organism: Sphingomonadales
Source: RegPrecise 3
Regulator type: Transcription factor
Regulation mode: repressor
Genomes: Erythrobacter sp. NAP1 (2 genes); Zymomonas mobilis subsp. mobilis ZM4 (2 genes); Novosphingobium aromaticivorans DSM 12444 (1 genes); Erythrobacter litoralis HTCC2594 (2 genes); Sphingopyxis alaskensis RB2256 (3 genes); Sphingomonas wittichii RW1 (3 genes); Sphingobium japonicum UT26S (3 genes)
Most common sites: ATTCAGTATCTAGTGG, ACACAAGATGTCGTTG, ATACTGTATCTAGTGG, ATACAATATGTAGAGT, GCACTATGGGTTGTGG, CCTCTAAACCTAGTTT

Regulated gene orthologs, most conserved first:
- nrdA (Ribonucleotide reductase of class Ia (aerobic), alpha subunit (EC 1.17.4.1)): 7 of 7 genomes (NAP1_14488, ZMO1039, Saro_0274, ELI_11635, Sala_1773, Swit_1504, SJA_C1-32220)
- nrdB (Ribonucleotide reductase of class Ia (aerobic), beta subunit (EC 1.17.4.1)): 6 of 7 genomes (NAP1_14518, ZMO0443, ELI_11600, Sala_1775, Swit_1506, SJA_C1-32240)
- Sala_1774 (protein of unknown function DUF559): 2 of 7 genomes (Sala_1774, SJA_C1-32230)

Biological process: Deoxyribonucleotide biosynthesis
Effector: Deoxyribonucleotides
Regulator family: NrdR
